Spironolactone
Chrysemys picta, Comparative Toxicogenomics Database, MeSH D013148

Interactions in context:
- Spironolactone inhibits the reaction [[6-fluorotestosterone co-treated with Norgestrel] binds to and results in increased activity of AR protein] (PMID 33049310)
